Organism: Homo sapiens
Source: DisGeNet, disease

Members (21):
1. BCL10, BCL2, BCL6, BHMT, CASP10, CBS, CHEK2, CSF2, CSF3, CYP2E1, EPHX1, FPGS, HLA-DRB1, IFNA2, MTHFR, PRF1, RAD54B, RAD54L, SHMT1, TFRC, TYMS

Category: Lymphoma, Undifferentiated